PurR regulon
Geobacillus kaustophilus HTA426, RegPrecise 3

Biological process: Purine metabolism
Effector: 5-phosphoribosyl 1-pyrophosphate
Regulator family: PurR
Regulator locus tag: GK0040
Regulog: PurR - Bacillales
Regulator type: Transcription factor
Regulation mode: repressor
Size: 23 genes in 8 operons
Method: comparative genomics reconstruction; positions are relative to the first gene's start codon

Regulated operons:
- GK1569. Site: TATATCGAACATTT-(17)-GAAAGTTCGTGTTT at -39 (score 8.4). Genes: GK1569: Uncharacterized FAD-dependent dehydrogenase.
- glyA. Site: AAATCCGAATGATT-(17)-TTTCATTCATTTTT at -120 (score 8.7). Genes: glyA (GK3369): Serine hydroxymethyltransferase (EC 2.1.2.1).
- purR-yabJ. Site: AAACACGTACATTT-(17)-TAATATTCGGTTTC at -57 (score 9). Genes: purR (GK0040): Transcriptional repressor of the purine biosinthesis, PurR family; yabJ (GK0041): Translation initiation inhibitor, yjgF family.
- purE-purK-purB-purC-purS-purQ-purL-purF-purM-purN-purH-purD. Site: AAACACGAACATTT-(16)-AAATGTTCGATTTT at -302 (score 9.6). Genes: purE (GK0257): Phosphoribosylaminoimidazole carboxylase catalytic subunit (EC 4.1.1.21); purK (GK0258): Phosphoribosylaminoimidazole carboxylase ATPase subunit (EC 4.1.1.21); purB (GK0259): Adenylosuccinate lyase (EC 4.3.2.2); purC (GK0260): Phosphoribosylaminoimidazole-succinocarboxamide synthase (EC 6.3.2.6); purS (GK0261): Phosphoribosylformylglycinamidine synthase, PurS subunit (EC 6.3.5.3); purQ (GK0262): Phosphoribosylformylglycinamidine synthase, glutamine amidotransferase subunit (EC 6.3.5.3); purL (GK0263): Phosphoribosylformylglycinamidine synthase, synthetase subunit (EC 6.3.5.3); purF (GK0264): Amidophosphoribosyltransferase (EC 2.4.2.14); purM (GK0265): Phosphoribosylformylglycinamidine cyclo-ligase (EC 6.3.3.1); purN (GK0266): Phosphoribosylglycinamide formyltransferase (EC 2.1.2.2); purH (GK0267): IMP cyclohydrolase (EC 3.5.4.10) / Phosphoribosylaminoimidazolecarboxamide formyltransferase (EC 2.1.2.3); purD (GK0268): Phosphoribosylamine--glycine ligase (EC 6.3.4.13).
- purA. Site: ATAAACGAATAAAA-(17)-TAATGTTCGTGTTT at -113 (score 9.4). Genes: purA (GK3475): Adenylosuccinate synthetase (EC 6.3.4.4).
- nusB-folD. Site: TTTTCCGAAAAATA-(17)-GAATGTTCGTTTTT at -63 (score 8.4). Genes: nusB (GK2397): Transcription termination factor; folD (GK2396): Methylenetetrahydrofolate dehydrogenase (NADP+) (EC 1.5.1.5) / Methenyltetrahydrofolate cyclohydrolase (EC 3.5.4.9).
- pbuG. Site: AAAAACGAACAAAA-(17)-AAATGTTCGTCTTT at -292 (score 9.6). Genes: pbuG (GK0255): Hypoxanthine/guanine permease PbuG.
- GK2425-gcvPA-gcvPB. Site: AAACAAGAACATTA-(17)-GAAAGTTCGATTAT at -436 (score 8). Genes: GK2425: Aminomethyltransferase (glycine cleavage system T protein) (EC 2.1.2.10); gcvPA (GK2424): Glycine dehydrogenase [decarboxylating] (glycine cleavage system P1 protein) (EC 1.4.4.2); gcvPB (GK2423): Glycine dehydrogenase [decarboxylating] (glycine cleavage system P2 protein) (EC 1.4.4.2).
